Pathway figure: Anticancer Effects and Mechanisms of Berberine from Medicinal Herbs: An Update Review
Paper: Anticancer Effects and Mechanisms of Berberine from Medicinal Herbs: An Update Review. Ruo-Gu Xiong, et al. Molecules. 2022 Jul;27(14):4523. PMC9316001, F2
Text mining of the figure suggests these Homo sapiens genes: RXRA, CTNNB1, SCT, CDK4, CDH2, CDH1, TOP2B, EGFR, STAT3, MTOR

Caption: The main effects and mechanisms of berberine on cancers. Berberine could reduce cancer cell proliferation by binding RXRα and subsequently suppressing β-catenin function, upregulating miR-214-3p and reducing SCT; berberine could attenuate cell cycle by inhibiting the levels of CDK1, CDK4, cyclin A, and cyclin D1, and increasing the levels of p21, p27, p38; berberine could inhibit the Ras/Raf/ERK pathway to cause cell cycle arrest and inhibit metastasis; berberine could reduce transcriptional activities of MMP-2 and u-PA to inhibit metastasis; berberine could enhance the levels of E-cadherin, subsequently decrease the level of N-cadherin and snail-1, and ultimately inhibit metastasis; berberine could promote DNA damage through downregulating the level of TOP2β and then induce apoptosis; berberine could promote apoptosis through activation of STAT3 via inhibiting the phosphorylation of EGFR, increasing the expression of Bcl-x, and downregulating the expression of Bcl-xL and Bcl-2; berberine could induce apoptosis by suppressing the PI3K/AKT/mTOR signaling pathway and upregulating the expression of miR-203; berberine could inhibit the PI3K/Akt/mTOR pathway, and enhance the expressions of LC3B-II to promote autophagy; berberine could induce autophagy via JNK/Beclin1 pathway; berberine could regulate gut microbiota by increasing beneficial gut bacteria Clostridiales, Bacteroidale, and Lactobacillaceae. Abbreviations: Akt, protein kinase B; Bcl-2, B-cell lymphoma 2; CDK, cyclin-dependent kinase; EGFR, epidermal growth factor receptor; JNK, c-Jun N-terminal kinase; LC3, microtubule-associated protein light chain 3; mTOR, mammalian target of rapamycin; MMP-2, matrix metalloproteinase 2; PI3K, phosphatidylinositol-3-kinase; RXRα, retinoid X receptor α; SCT, secretin; STAT3, transcription 3; TOP2β, Topoisomerase II β; u-PA, urokinase-type plasminogen activator.
